MNXR204773: reaction in the MetaNetX namespace

Reaction: NADH (MNXM10) + acetyl-CoA (MNXM1104266) + FADH2 (MNXM1105762) + 4,7,10-hexadecatrienoylcoa (MNXM1560286) + 3 H(+) (MNXM1) = (6Z,9Z,12Z)-octadecatrienoyl-CoA (MNXM1104071) + FAD (MNXM1364149) + CoA (MNXM727276) + NAD(+) (MNXM8) + H2O (WATER)
Mass and charge balanced.
Compounds:
- NADH (MNXM10; chebi:57945), C21H27N7O14P2, charge -2, SMILES NC(=O)C1=CN([C@@H]2O[C@H](COP(=O)([O-])OP(=O)([O-])OC[C@H]3O[C@@H](N4C=NC5=C4N=CN=C5N)[C@H](O)[C@@H]3O)[C@@H](O)[C@H]2O)C=CC1
- acetyl-CoA (MNXM1104266; chebi:57288), C23H34N7O17P3S, charge -4, SMILES CC(=O)SCCNC(=O)CCNC(=O)[C@H](O)C(C)(C)COP(=O)([O-])OP(=O)([O-])OC[C@H]1O[C@@H](N2C=NC3=C2N=CN=C3N)[C@H](O)[C@@H]1OP(=O)([O-])[O-]
- FADH2 (MNXM1105762; chebi:58307), C27H33N9O15P2, charge -2, SMILES CC1=CC2=C(C=C1C)N(C[C@H](O)[C@H](O)[C@H](O)COP(=O)([O-])OP(=O)([O-])OC[C@H]1O[C@@H](N3C=NC4=C3N=CN=C4N)[C@H](O)[C@@H]1O)C1=C(N2)C(=O)NC(=O)N1
- 4,7,10-hexadecatrienoylcoa (MNXM1560286; vmhM:4hexdtricoa), C37H56N7O17P3S, charge -4, SMILES CCCCC/C=C/C/C=C/C/C=C/CCC(=O)SCCN=C([O-])CCN=C([O-])[C@@H](O)C(C)(C)COP(=O)(O)OP(=O)(O)OC[C@@H]1O[C@H](N2C=NC3=C(N)N=CN=C32)[C@@H](O)[C@H]1OP(=O)([O-])[O-]
- H(+) (MNXM1; mnx:PROTON), H, charge 1, SMILES [H+]
- (6Z,9Z,12Z)-octadecatrienoyl-CoA (MNXM1104071; chebi:57363), C39H60N7O17P3S, charge -4, SMILES CCCCC/C=C\C/C=C\C/C=C\CCCCC(=O)SCCNC(=O)CCNC(=O)[C@H](O)C(C)(C)COP(=O)([O-])OP(=O)([O-])OC[C@H]1O[C@@H](N2C=NC3=C2N=CN=C3N)[C@H](O)[C@@H]1OP(=O)([O-])[O-]
- FAD (MNXM1364149; chebi:57692), C27H33N9O15P2, charge 0, SMILES CC1=CC2=C(C=C1C)N(C[C@H](O)[C@H](O)[C@H](O)COP(=O)(O)OP(=O)(O)OC[C@H]1O[C@@H](N3C=NC4=C3N=CN=C4N)[C@H](O)[C@@H]1O)C1=NC(=O)NC(=O)C1=N2
- CoA (MNXM727276; chebi:57287), C21H32N7O16P3S, charge -4, SMILES CC(C)(COP(=O)([O-])OP(=O)([O-])OC[C@H]1O[C@@H](N2C=NC3=C2N=CN=C3N)[C@H](O)[C@@H]1OP(=O)([O-])[O-])[C@@H](O)C(=O)NCCC(=O)NCCS
- NAD(+) (MNXM8; chebi:57540), C21H26N7O14P2, charge -1, SMILES NC(=O)C1=CC=C[N+]([C@@H]2O[C@H](COP(=O)([O-])OP(=O)([O-])OC[C@H]3O[C@@H](N4C=NC5=C4N=CN=C5N)[C@H](O)[C@@H]3O)[C@@H](O)[C@H]2O)=C1
- H2O (WATER; mnx:WATER), H2O, charge 0, SMILES [H]O[H]

The same reaction in each source database:
- VMH FAOXC183C163Gm: Water + Nicotinamide adenine dinucleotide + Coenzyme A + Flavin adenine dinucleotide oxidized + gamma-linolenoyl-CoA(4-) => h + Nicotinamide adenine dinucleotide - reduced + Acetyl-CoA + Flavin adenine dinucleotide reduced + 4,7,10-hexadecatrienoylcoa
